Organism: Homo sapiens
Category: Drug Action

## Compounds and other labels in the diagram
Trovafloxacin

Pathway: Trovafloxacin Drug Metabolism Action Pathway (PW144797)